MNXR185650: methylenetetrahydrofolate--tRNA-(uracil(54)-C(5))-methyltransferase [NAD(P)H-oxidizing]

Reaction: FADH2 (MNXM1105762) + a uracil1498 in 16S rRNA (MNXM14046) + a 5,10-methylenetetrahydrofolate (MNXM162297) = a tetrahydrofolate (MNXM13027) + FAD (MNXM1364149) + tRNA-containing-5Me-uridine54 (MNXM728426)
Not balanced or not checked.
Compounds:
- FADH2 (MNXM1105762; chebi:58307), C27H33N9O15P2, charge -2, SMILES CC1=CC2=C(C=C1C)N(C[C@H](O)[C@H](O)[C@H](O)COP(=O)([O-])OP(=O)([O-])OC[C@H]1O[C@@H](N3C=NC4=C3N=CN=C4N)[C@H](O)[C@@H]1O)C1=C(N2)C(=O)NC(=O)N1
- a uracil1498 in 16S rRNA (MNXM14046; metacycM:16S-rRNA-uracil1498), C9H10N2O12P2*2, charge -2, SMILES [*]OP(=O)([O-])OC[C@H]1O[C@@H](N2C=CC(=O)NC2=O)[C@H](O)[C@@H]1OP(=O)([O-])O[*]
- a 5,10-methylenetetrahydrofolate (MNXM162297; metacycM:METHYLENE-THF-GLU-N), C20H21N7O5*, charge -1, SMILES [*]C(=O)CC[C@H](NC(=O)C1=CC=C(N2C[C@H]3CNC4=C(C(=O)NC(N)=N4)N3C2)C=C1)C(=O)[O-]
- a tetrahydrofolate (MNXM13027; metacycM:THF-GLU-N), C19H21N7O5*, charge -1, SMILES [*]C(=O)CC[C@H](NC(=O)C1=CC=C(NC[C@H]2CNC3=C(N2)C(=O)NC(N)=N3)C=C1)C(=O)[O-]
- FAD (MNXM1364149; chebi:57692), C27H33N9O15P2, charge 0, SMILES CC1=CC2=C(C=C1C)N(C[C@H](O)[C@H](O)[C@H](O)COP(=O)(O)OP(=O)(O)OC[C@H]1O[C@@H](N3C=NC4=C3N=CN=C4N)[C@H](O)[C@@H]1O)C1=NC(=O)NC(=O)C1=N2
- tRNA-containing-5Me-uridine54 (MNXM728426; seedM:cpd28574), C10H12N2O12P2*2, charge -2, SMILES [*]OP(=O)([O-])OC[C@H]1O[C@@H](N2C=C(C)C(=O)NC2=O)[C@H](O)[C@@H]1OP(=O)([O-])O[*]
EC numbers: 2.1.1.74 (methylenetetrahydrofolate--tRNA-(uracil(54)-C(5))-methyltransferase [NAD(P)H-oxidizing])

The same reaction in each source database:
- ModelSEED rxn44298: FADH2 + 16S-rRNA-uracil1498 + METHYLENE-THF-GLU-N = FAD + THF-GLU-N + tRNA-containing-5Me-uridine54
